Pathway figure: Overcome Drug Resistance in Cholangiocarcinoma: New Insight Into Mechanisms and Refining the Preclinical Experiment Models
Paper: Overcome Drug Resistance in Cholangiocarcinoma: New Insight Into Mechanisms and Refining the Preclinical Experiment Models. Qingfan Zheng, et al. Front Oncol. 2022;12:850732. PMC8970309, F2
Text mining of the figure suggests these Homo sapiens genes: APC, CAT, ABCC4, ABCG2

Caption: Signaling pathways involved in drug resistance in cholangiocarcinoma. (A) Wnt/β-catenin signal pathway in drug resistance in cholangiocarcinoma: Wnt binds to its receptor-Frizzled to activate Dsh protein, which phosphorylate and inactivate GSK3β, facilitating the translocation of free and unphosphorylated β-catenin from the cytoplasm to the nucleus, where β-catenin binds to TCF/LEF to promote MDR1 expression. (B) Notch signal pathway in drug resistance in cholangiocarcinoma: After Notch activation, γ-secretase (Presenilin and Nicastrin) cleaves Notch COOH-terminal fragment. NICD, released into the cytoplasm, further translocate to the nucleus, where NICD interact with SKIP and CSL, leading to SMRT/HDACs dissociation and converting CSL to a transcriptional activator to initiate the expression of ABCC1, MRP1 and Sox9, which can further promote the expression of ABCB1 and ABCC4. (C) NF-kB signaling pathway in drug resistance in cholangiocarcinoma: NF-kB translocate into the nuclear to initiate the expression of ABCB1, ABCC1 and ABCG2.
